Curated chemical-gene interactions, Comparative Toxicogenomics Database
Organism: Rattus norvegicus

The compound results in decreased activity of protein:
- Ache (PMID 19345205)

Interactions in context:
- the compound inhibits the reaction [Hydrogen Peroxide results in decreased expression of BCL2 protein] (PMID 19345205)
- the compound inhibits the reaction [Hydrogen Peroxide results in decreased expression of CASP3 protein] (PMID 19345205)
- the compound inhibits the reaction [Hydrogen Peroxide results in increased activity of CASP3 protein] (PMID 19345205)
- the compound inhibits the reaction [Hydrogen Peroxide results in decreased phosphorylation of MAPK8 protein] (PMID 19345205)
- the compound inhibits the reaction [Hydrogen Peroxide results in decreased phosphorylation of MAPK9 protein] (PMID 19345205)
- the compound inhibits the reaction [Hydrogen Peroxide results in increased expression of TP53 protein] (PMID 19345205)
- the compound inhibits the reaction [Hydrogen Peroxide results in decreased expression of XIAP protein] (PMID 19345205)

Compound: 2-(4-((dimethylamino)methyl)benzylidene)-5,6-dimethoxy-2,3-dihydroinden-1-one (MeSH C543150)
